Organism: Homo sapiens
Source: Phospho.ELM

Substrates and sites (2):
- CDC25A (cell division cycle 25A): S116 HSLPQKLLGCSPALKRSHSDS; PMID 12411508
- CDKN1A (cyclin dependent kinase inhibitor 1A): T145 GDSQGRKRRQTSMTDFYHSKR; S146 DSQGRKRRQTSMTDFYHSKRR; PMID 17855660

Kinase or kinase group: PIM-1
